Curated chemical-gene interactions, Comparative Toxicogenomics Database
Organism: Homo sapiens

Effects on cell and tissue processes:
- the compound results in decreased regulation of heart rate, in Cardiovascular System (PMID 7795341)

Compound: caffeine citrate (MeSH C026189)
